Α-diketone-induced bronchiolitis obliterans
Organism: Homo sapiens. WikiPathways WP5695.
Classified as: respiratory system disease pathway; bronchiolitis obliterans; epithelial cell

Molecular Adverse Outcome Pathway for AOP 280, "α-diketone-induced bronchiolitis obliterans". Key Event nodes and the relationships between them are from AOP-Wiki RDF 97191db (2026-08-01); the green pathway nodes are the molecular pathways mapped to each Key Event and approved in the molAOP Builder (snapshot 2026-08-13).

Interactions:
- KE1584: Interaction of α-diketones with arginine residues -> KE1585: Proteasomal dysfunction
- KE1585: Proteasomal dysfunction is linked to [Proteasome degradation]
- KE1585: Proteasomal dysfunction -> KE1586: Airway epithelial injury
- KE1586: Airway epithelial injury -> KE149: Increase, Inflammation
- KE149: Increase, Inflammation is linked to [Inflammatory response pathway]
- KE149: Increase, Inflammation is linked to [Cytokines and inflammatory response]
- KE149: Increase, Inflammation -> KE1457: Epithelial Mesenchymal Transition
- KE149: Increase, Inflammation -> KE1587: Fibroproliferative airway lesions
- KE1457: Epithelial Mesenchymal Transition is linked to [Hallmark of cancer: metastasis and epithelial-to- mesenchymal transition]
- KE1457: Epithelial Mesenchymal Transition -> KE1587: Fibroproliferative airway lesions
- KE1587: Fibroproliferative airway lesions is linked to [Lung fibrosis]
- KE1587: Fibroproliferative airway lesions -> KE1588: Bronchiolitis obliterans

Linked pathways: Proteasome degradation; Lung fibrosis; Hallmark of cancer: metastasis and epithelial-to- mesenchymal transition; Cytokines and inflammatory response; Inflammatory response pathway
Notes on components:
- [Proteasome degradation]: molAOP Builder mapping: high confidence, causative connection; assessment relationship=causative, basis=known, specificity=specific, coverage=keysteps; approved 2026-08-10T08:21:16.601463
- [Lung fibrosis]: molAOP Builder mapping: high confidence, responsive connection; assessment relationship=responsive, basis=likely, specificity=includes, coverage=keysteps; approved 2026-08-10T08:21:09.518185
- [Hallmark of cancer: metastasis and epithelial-to- mesenchymal transition]: molAOP Builder mapping: high confidence, causative connection; assessment relationship=causative, basis=known, specificity=includes, coverage=keysteps; approved 2026-08-10T10:38:13.632138
- [Cytokines and inflammatory response]: molAOP Builder mapping: high confidence, other connection; assessment relationship=None, basis=None, specificity=None, coverage=None; approved 2026-03-03T11:59:13.592007
- [Inflammatory response pathway]: molAOP Builder mapping: high confidence, other connection; assessment relationship=None, basis=None, specificity=None, coverage=None; approved 2026-04-13T08:09:06.437923
References:
- Martens M et al. (2022) Providing Adverse Outcome Pathways from the AOP-Wiki in a Semantic Web Format to Increase Usability and Accessibility of the Content Appl In Vitro Toxicol. PMID 35388368
- Martens M et al. (2018) Introducing WikiPathways as a Data-Source to Support Adverse Outcome Pathways for Regulatory Risk Assessment of Chemicals and Nanomaterials Front Genet. PMID 30622555